Pathway: LPS lipid A biosynthesis
Organism: Rhodospirillum centenum (strain ATCC 51521 / SW)

Class: Bacterial outer membrane biogenesis

Member: Lipid-A-disaccharide synthase, gene lpxB (RC1_1194), UniProt B6IST7, EC 2.4.1.182
  a lipid X + a UDP-2-N,3-O-bis[(3R)-3-hydroxyacyl]-alpha-D-glucosamine = a lipid A disaccharide + UDP + H(+) [RHEA:67828]
  Function: Condensation of UDP-2,3-diacylglucosamine and 2,3-diacylglucosamine-1-phosphate to form lipid A disaccharide, a precursor of lipid A, a phosphorylated glycolipid that anchors the lipopolysaccharide to the outer membrane of the cell.
  Evidence for the pathway: by sequence model
Member: UDP-3-O-acylglucosamine N-acyltransferase, gene lpxD (RC1_1198), UniProt B6ISU1, EC 2.3.1.191
  a UDP-3-O-[(3R)-3-hydroxyacyl]-alpha-D-glucosamine + a (3R)-hydroxyacyl-[ACP] = a UDP-2-N,3-O-bis[(3R)-3-hydroxyacyl]-alpha-D-glucosamine + holo-[ACP] + H(+) [RHEA:53836]
  Function: Catalyzes the N-acylation of UDP-3-O-acylglucosamine using 3-hydroxyacyl-ACP as the acyl donor. Is involved in the biosynthesis of lipid A, a phosphorylated glycolipid that anchors the lipopolysaccharide to the outer membrane of the cell.
  Evidence for the pathway: by sequence model
